MNXR122686: reaction in the MetaNetX namespace

Reaction: heliocide B1 (MNXM18313) + a reduced two electron carrier (MNXM36) = hemigossypolone-6-methyl ether (MNXM6286) + (E)-beta-ocimene (MNXM733891) + Acceptor (MNXM8975)
Not balanced or not checked.
Compounds:
- heliocide B1 (MNXM18313; metacycM:CPD-9745), C26H31O5, charge -1, SMILES COC1=C([O-])C(C=O)=C2C(=O)C3C(CC=C(C)C)C(C)=CCC3(C)C(=O)C2=C1C(C)C
- a reduced two electron carrier (MNXM36; metacycM:Donor-H2), H4*, charge 0, SMILES [H][*]([H])([H])[H]
- hemigossypolone-6-methyl ether (MNXM6286; metacycM:CPD-9750), C16H17O5, charge -1, SMILES COC1=C([O-])C(C=O)=C2C(=O)CC(C)C(=O)C2=C1C(C)C
- (E)-beta-ocimene (MNXM733891; chebi:64280), C10H16, charge 0, SMILES C=C/C(C)=C/CC=C(C)C
- Acceptor (MNXM8975; keggC:C00028)

The same reaction in each source database:
- MetaCyc RXN-9184: hemigossypolone-6-methyl ether + (E)-beta-ocimene + an oxidized electron carrier => heliocide B1 + a reduced two electron carrier
- ModelSEED rxn40786: beta-Ocimene + Acceptor + hemigossypolone-6-methyl ether = HB1 + Donor-H2
